EC 2.4.2.28: S-methyl-5'-thioadenosine phosphorylase

Other names: 5'-deoxy-5'-methylthioadenosine phosphorylase; 5'-methylthioadenosine phosphorylase; MeSAdo/Ado phosphorylase; MeSAdo phosphorylase; methylthioadenosine nucleoside phosphorylase; methylthioadenosine phosphorylase; MTAPase; MTA phosphorylase
Class: Transferases (EC 2.-.-.-) > Glycosyltransferases (EC 2.4.-.-) > Pentosyltransferases (EC 2.4.2.-)
Reaction catalysed:
- S-methyl-5'-thioadenosine + phosphate = 5-(methylsulfanyl)-alpha-D-ribose 1-phosphate + adenine
Rhea reactions: S-methyl-5'-thioadenosine + phosphate = 5-(methylsulfanyl)-alpha-D-ribose 1-phosphate + adenine (RHEA:11852); 5'-deoxyadenosine + phosphate = 5-deoxy-alpha-D-ribose 1-phosphate + adenine (RHEA:24869)
Comments:
- Also acts on 5'-deoxyadenosine and other analogs having 5'-deoxy groups.
Cofactors recorded on its proteins: Zn(2+) (4), Cu(2+) (1)
Pathways recorded on its proteins:
- Amino-acid biosynthesis; L-methionine biosynthesis via salvage pathway; S-methyl-5-thio-alpha-D-ribose 1-phosphate from S-methyl-5'-thioadenosine (phosphorylase route) (60)
- Cell wall biogenesis; peptidoglycan biosynthesis (2)
- Purine metabolism; purine nucleoside salvage (1)

Swiss-Prot proteins (65 in 61 organisms):
- Aedes aegypti (Yellowfever mosquito) (Culex aegypti): AAEL012172 (Q16MW6)
- Aeropyrum pernix (strain ATCC 700893 / DSM 11879 / JCM 9820 / NBRC 100138 / K1): mtnP (Q9YAQ8)
- Ajellomyces capsulatus (strain G186AR / H82 / ATCC MYA-2454 / RMSCC 2432) (Darling's disease fungus) (Histoplasma capsulatum): HCBG_05904 (C0NRX4)
- Anopheles darlingi (Mosquito): AND_22863 (E3XFR6)
- Anopheles gambiae (African malaria mosquito): AGAP005129 (Q7Q9N9)
- Aspergillus fumigatus (strain ATCC MYA-4609 / CBS 101355 / FGSC A1100 / Af293) (Neosartorya fumigata): AFUA_6G08720 (Q4WMU1)
- Aspergillus nidulans (strain FGSC A4 / ATCC 38163 / CBS 112.46 / NRRL 194 / M139) (Emericella nidulans): AN10230 (C8VP37)
- Bos taurus (Bovine): MTAP (Q3MHF7)
- Bradyrhizobium diazoefficiens (strain JCM 10833 / BCRC 13528 / IAM 13628 / NBRC 14792 / USDA 110): mtnP (Q89VT5)
- Caenorhabditis briggsae: CBG12968 (A8XGS6)
- Caenorhabditis elegans: B0228.7 (Q09438)
- Candida albicans (strain SC5314 / ATCC MYA-2876) (Yeast): MEU1 (Q59ST1)
- Candida albicans (strain WO-1) (Yeast): MEU1 (C4YQD9)
- Cenarchaeum symbiosum (strain A): mtnP (A0RVQ7)
- Cereibacter sphaeroides (strain ATCC 17023 / DSM 158 / JCM 6121 / CCUG 31486 / LMG 2827 / NBRC 12203 / NCIMB 8253 / ATH 2.4.1.) (Rhodobacter sphaeroides): mtnP (Q3J5E8)
- Chloroflexus aurantiacus (strain ATCC 29366 / DSM 635 / J-10-fl): mtnP (A9WAL0)
- Ciona intestinalis (Transparent sea squirt) (Ascidia intestinalis): F6X2V8
- Coprinopsis cinerea (strain Okayama-7 / 130 / ATCC MYA-4618 / FGSC 9003) (Inky cap fungus) (Hormographiella aspergillata): CC1G_06667 (A8P7Y3)
- Cryptococcus deneoformans (strain JEC21 / ATCC MYA-565) (Cryptococcus neoformans var. neoformans serotype D): CNA01530 (Q5KPU2)
- Danio rerio (Zebrafish) (Brachydanio rerio): mtap (Q7ZV22)
- Drosophila melanogaster (Fruit fly): Mtap (Q9V813)
- Drosophila pseudoobscura pseudoobscura (Fruit fly): GA18442 (Q291H4)
- Escherichia coli (strain K12): pgeF (P33644)
- Fusarium vanettenii (strain ATCC MYA-4622 / CBS 123669 / FGSC 9596 / NRRL 45880 / 77-13-4) (Fusarium solani subsp. pisi): NECHADRAFT_67177 (C7YLQ3)
- Geobacillus stearothermophilus (strain DSM 13240 / CIP 106956 / 10): pgeF (P84138)
- Geobacter sulfurreducens (strain ATCC 51573 / DSM 12127 / PCA): mtnP (Q74E52)
- Gloeobacter violaceus (strain ATCC 29082 / PCC 7421): mtnP (Q7NHW1)
- Homo sapiens (Human): LACC1 (Q8IV20), MTAP (Q13126)
- Hyperthermus butylicus (strain DSM 5456 / JCM 9403 / PLM1-5): mtnP (A2BIU4)
- Koribacter versatilis (strain Ellin345): mtnP (Q1INC3)
- Leptospira interrogans serogroup Icterohaemorrhagiae serovar Lai (strain 56601): mtnP (Q8CXR2)
- Leptospira interrogans serogroup Icterohaemorrhagiae serovar copenhageni (strain Fiocruz L1-130): mtnP (Q72LZ4)
- Macaca mulatta (Rhesus macaque): MTAP (F6RQL9)
- Mus musculus (Mouse): Lacc1 (Q8BZT9), Mtap (Q9CQ65)
- Mycobacterium tuberculosis (strain ATCC 25618 / H37Rv): mtnP (O06401)
- Mycolicibacterium smegmatis (strain ATCC 700084 / mc(2)155) (Mycobacterium smegmatis): mtnP (A0QR54)
- Mycosarcoma maydis (Corn smut fungus) (Ustilago maydis): UMAG_10466 (Q4PH43)
- Nematostella vectensis (Starlet sea anemone): v1g214799 (A7SN31)
- Neurospora crassa (strain ATCC 24698 / 74-OR23-1A / CBS 708.71 / DSM 1257 / FGSC 987): NCU03963 (Q7RZA5)
- Nitrosopumilus maritimus (strain SCM1): mtnP (A9A3N5)
- Parastagonospora nodorum (strain SN15 / ATCC MYA-4574 / FGSC 10173) (Glume blotch fungus) (Phaeosphaeria nodorum): SNOG_12368 (Q0U796)
- Prochlorococcus marinus (strain SARG / CCMP1375 / SS120): mtnP (Q7VDN6)
- Puccinia graminis f. sp. tritici (strain CRL 75-36-700-3 / race SCCL) (Black stem rust fungus): PGTG_06409 (E3K7C3), PGTG_06407 (E3K7C1)
- Pyrobaculum aerophilum (strain ATCC 51768 / DSM 7523 / JCM 9630 / CIP 104966 / NBRC 100827 / IM2): mtnP (Q8ZTB2)
- Pyrococcus abyssi (strain GE5 / Orsay): mntP (Q9V2F1)
- Pyrococcus furiosus (strain ATCC 43587 / DSM 3638 / JCM 8422 / Vc1): mtnP (Q8U4Q8)
- Pyrococcus horikoshii (strain ATCC 700860 / DSM 12428 / JCM 9974 / NBRC 100139 / OT-3): mtnP (O57865)
- Rhodospirillum rubrum (strain ATCC 11170 / ATH 1.1.1 / DSM 467 / LMG 4362 / NCIMB 8255 / S1): mtnP (Q2RXH9)
- Saccharolobus solfataricus (strain ATCC 35092 / DSM 1617 / JCM 11322 / P2) (Sulfolobus solfataricus): mtnP (Q97W94), SSO2706 (P50389)
- Saccharomyces cerevisiae (strain ATCC 204508 / S288c) (Baker's yeast): MEU1 (Q07938)
- Schizosaccharomyces pombe (strain 972 / ATCC 24843) (Fission yeast): SPAC16C9.02c (Q09816)
- Sclerotinia sclerotiorum (strain ATCC 18683 / 1980 / Ss-1) (White mold) (Whetzelinia sclerotiorum): SS1G_02233 (A7EAA1)
- Synechocystis sp. (strain ATCC 27184 / PCC 6803 / Kazusa): mtnP (P0DJF8)
- Synechocystis sp. (strain PCC 6803 / GT-S): mtnP (P0DJF9)
- Thermococcus kodakarensis (strain ATCC BAA-918 / JCM 12380 / KOD1) (Pyrococcus kodakaraensis (strain KOD1)): mtnP (Q5JEQ6)
- Thermofilum pendens (strain DSM 2475 / Hrk 5): mtnP (A1RXU2)
- Thermoplasma acidophilum (strain ATCC 25905 / DSM 1728 / JCM 9062 / NBRC 15155 / AMRC-C165): mtnP (Q9HL98)
- Thermosynechococcus vestitus (strain NIES-2133 / IAM M-273 / BP-1): mtnP (Q8DJE4)
- Tuber melanosporum (strain Mel28) (Perigord black truffle): GSTUM_00007013001 (D5GFR0)
- Xenopus tropicalis (Western clawed frog) (Silurana tropicalis): mtap (F6V515)
- Yarrowia lipolytica (strain CLIB 122 / E 150) (Yeast) (Candida lipolytica): MEU1 (Q6CES3)
